Organism: Methylococcus capsulatus (strain ATCC 33009 / NCIMB 11132 / Bath)

Member: Glucose-6-phosphate isomerase, gene pgi (MCA1247), UniProt Q609I7, EC 5.3.1.9
  alpha-D-glucose 6-phosphate = beta-D-fructose 6-phosphate [RHEA:11816]
  Location: Cytoplasm
  Function: Catalyzes the reversible isomerization of glucose-6-phosphate to fructose-6-phosphate.
  Evidence for the pathway: by sequence model
Member: Triosephosphate isomerase, gene tpiA (MCA0674), UniProt Q60B10, EC 5.3.1.1
  D-glyceraldehyde 3-phosphate = dihydroxyacetone phosphate [RHEA:18585]
  Location: Cytoplasm
  Evidence for the pathway: by sequence model

Pathway: gluconeogenesis (carbohydrate biosynthesis) in Methylococcus capsulatus (strain ATCC 33009 / NCIMB 11132 / Bath).
